Directed cell migration
Cellular responses to extracellular guidance cues. Anastacia Berzat, et al. EMBO J. 2010 Aug 18;29(16):2734-2745. PMC2924648, F3

Directed cell migration. (A) Dictysotelium chemotaxis. Ras is activated in response to a gradient of cAMP interacting with a surface GPCR. The receptor and associated G protein, as well as Ras, remain evenly distributed around the cell, but active, GTP-bound Ras is localized specifically in the direction of the gradient. Ras activates PI3 kinase to produce PIP3, which leads not only to the recruitment of proteins involved in modifying the actin cytoskeleton, such as SCAR/WAVE and Rac, but also a Ras GEF, which could potentially generate a positive feedback loop. PTEN localizes at the sides and rear of the cell to spatially restrict the distribution of PIP3 within the plasma membrane. Two other second messenger systems have important roles in directional sensing, PLA2 and soluble guanylyl cyclase (sGC), which produce arachidonic acid metabolites (AA) and cGMP, respectively. Contractile actomyosin forces at the sides and rear together with actin-driven protrusions at the front drive migration. (B) Neutrophil chemotaxis. An extracellular gradient of the bacterial-derived peptide fMLP, interacting with a GPCR (FMP2), leads to activation of an associated Gi and PI3 kinase. The PIP3 produced recruits DOCK2 to activate Rac, which can activate PI3 kinase and set up a positive feedback loop. Sustained recruitment of DOCK2 also requires localized generation of phosphatidic acid (PA) through activation of PLD. Another G protein, G12/13, activates Rho and ROCK at the rear of the cell to promote actomyosin contractility. The lipid phosphatase SHIP1 is required to maintain spatially localized PIP3. (C) Collective migration in vitro. After scratching a monolayer of primary embryo-derived fibroblasts, cells migrate into the free space collectively as a sheet. Cell–cell contacts (N-cadherin) are maintained during migration. Cdc42 is activated at the leading edge of front row cells and, via PAK kinase, serves to localize Rac activity such that actin polymerization and protrusive activity are restricted to the front of the migrating cell. Through another effector, the Par6–aPKC complex, Cdc42 causes the microtubule cytoskeleton to reorganize such that the centrosome and Golgi face the direction of migration. Par6–aPKC leads to the inhibition of GSK-3 specifically at the front of the cell, through a pathway that involves Wnt5a and Disheveled (data not shown), and causes the tumour suppressor protein APC to associate with and stabilize the plus ends of neighbouring microtubules. (D) Collective migration in vivo. Border cells (yellow) in the Drosophila ovary delaminate from the follicular epithelium (brown) and migrate as a group through nurse cells (white/grey) towards the oocyte. PVR and EGFR receptors in the border cells recognize a gradient of extracellular cues (PVF1 and Spitz) from the oocyte, and activate Rac through the Rac GEF, Mbc, to induce forward facing protrusion in cells at the front of the group. Cell–cell interactions (through E-cadherin) are required to be maintained throughout migration, though cells continuously reorganize within the group.

Automatic matches of the figure's words to Homo sapiens gene names (unchecked): DOCK2, PTEN, APC, PAK1, PVR, EGFR
